# PLXNB1
Organism: Homo sapiens

Complexes listed under this subunit:
1. PLXNB1 x2, RND1 x2 [PDB; PDB:2rex]
2. PLXNB1, MET [ICELLNET; PMID 12198496]
3. PLXNB1 x2 [PDB; PDB:8b3k, PDB:5b4w, PDB:2r2o]
4. PLXNB1 x2, SCGB1A1 x2 [PDB; PDB:7vg7, PDB:7vf3]
5. PlexinC1-SEMA7A complex: PLXNB1, SEMA4D [CORUM, Compleat, PDB; PMID 10520995; PDB:3ol2]